Pathway figure: Rapid and Long-Lasting Antidepressant Effects of Iridoid Fraction in Gardenia Jasminoides J.Ellis Are Dependent on Activating PKA-CREB Signaling Pathway
Paper: The Rapid and Long-Lasting Antidepressant Effects of Iridoid Fraction in Gardenia Jasminoides J.Ellis Are Dependent on Activating PKA-CREB Signaling Pathway. Li Ren, et al. Front Pharmacol. 2022;13:896628. PMC9213885, F1

Caption: Schematic diagram of drug preparation of total iridoids of GJ.
